Text mining of the figure suggests these Homo sapiens genes: CLP1, MT-TA, NSUN2

Caption: The role of tsRNA in neurodegenerative diseases. (A) Mutations in CLP1 cause aberrant tRNA exon junctions, leading to the accumulation of 5′ leading‐exon tRNA fragments. This makes the cells more susceptible to the effects of the p53 pathway, resulting in motor neuron loss. (B) tiRNAs form tetramers that displace the eIF4F complex. G4 and YB‐1 act together to induce the assembly of contingency granules (SGs). The SG protects neurons from cellular stress by recruiting translation‐stalled mRNAs to stop translation, thus protecting neurons from cellular stress. (C) Deficiency of NSun2 causes hypomethylation of tRNA; increased cleavage of tRNA by ANG causes accumulation of 5′ tiRNA; these lead to neuron size reduction, cell death, and make the cell more susceptible to stress
Paper: tsRNAs: A Prospective, Effective Therapeutic Intervention for Neurodegenerative Diseases. Tianqi Li, et al. CNS Neurosci Ther. 2024 Dec;30(12). PMC11652788, F5
Pathway figure: TsRNA in neurodegenerative diseases
